Organism: Homo sapiens

Receptors in cell-cell communication lists:
- FGFR1-4: listed by Kirouac 2010

Ligand: fibroblast growth factor 13 (FGF13)